# Activated T-lymphocytes
Organism: Homo sapiens
Source: UniProt tissue, tissue

Members (3):
- GCNT1, LSP1, TMC6